Pathway: pyridoxal 5'-phosphate biosynthesis
Organism: Moorella thermoacetica (strain ATCC 39073 / JCM 9320)

Class: Cofactor biosynthesis

Member: Pyridoxal 5'-phosphate synthase subunit PdxT, gene pdxT (Moth_0010), UniProt Q2RMI9, EC 4.3.3.6, 3.5.1.2
  aldehydo-D-ribose 5-phosphate + D-glyceraldehyde 3-phosphate + L-glutamine = pyridoxal 5'-phosphate + L-glutamate + phosphate + 3 H2O + H(+) [RHEA:31507]
  L-glutamine + H2O = L-glutamate + NH4(+) [RHEA:15889]
  Evidence for the pathway: by sequence model
